Regulon: preQ1-II regulon
Species: Streptococcus dysgalactiae subsp. equisimilis GGS_124
Database: RegPrecise 3
Biological process: Queuosine biosynthesis
Effector: Pre-queuosine
Regulator family: RF01054
Regulog: preQ1-II - Streptococcaceae
Regulator type: RNA regulatory element
Size: 1 genes in 1 operons
Method: comparative genomics reconstruction; positions are relative to the first gene's start codon

Regulated operons:
Operon queT
  Element: GTGGTACAATGTAAC... at -116 (score 82.7)
  queT (SDEG_0715): Substrate-specific component QueT (COG4708) of predicted queuosine-regulated ECF transporter
